Organism: Staphylococcus saprophyticus subsp. saprophyticus (strain ATCC 15305 / DSM 20229 / NCIMB 8711 / NCTC 7292 / S-41)

Sub-pathway: acetyl-CoA from acetate
Step 1 of 2: Acetate kinase, gene ackA (SSP1054), UniProt Q49YE2, EC 2.7.2.1
  acetate + ATP = acetyl phosphate + ADP [RHEA:11352]
  Cofactors: Mg(2+), Mn(2+)
  Location: Cytoplasm
  Function: Catalyzes the formation of acetyl phosphate from acetate and ATP. Can also catalyze the reverse reaction.
  Evidence for the pathway: by sequence model

Pathway: acetyl-CoA biosynthesis (metabolic intermediate biosynthesis) in Staphylococcus saprophyticus subsp. saprophyticus (strain ATCC 15305 / DSM 20229 / NCIMB 8711 / NCTC 7292 / S-41).
